Pre-Clinical Drug Prioritization via Prognosis-Guided Genetic Interaction Networks
Pre-Clinical Drug Prioritization via Prognosis-Guided Genetic Interaction Networks. Jianghui Xiong, et al. PLoS One. 2010;5(11):e13937. PMC2978107, F1

a. The workflow of POA analysis, which relies on converging two lines of information: the intrinsic module structure which cooperatively determine the clinical prognosis outcome of heterogeneous patient population (blue rectangles); and the gene signatures for compound sensitivity resulting from in-vitro cell line screen (pink rectangles). b. Illustration of the ‘synergistic outcome determination’ (SOD), a proposed in vivo gene-gene functional interaction. SOD is defined as the synergy of a gene pair with respect to cancer patients' outcome. Here gene A and gene B have two states: high expression or low expression level. Red triangles represent ‘bad outcome’ patients (shorter survival time or metastasis), and green rectangles represent ‘good outcome’ patients (longer survival time or non metastasis). In combination, the two genes are sufficient to determine the patient outcome, but each of them individually is uncorrelated with patient outcome. For example, given gene A state as ‘low expression’, all patients with A(Low) are distributed in two clusters and thus insufficient to determine the patients outcome. Given combination of A and B state, i.e., A(Low) B(high), its sufficient to determine the patient outcome as ‘good outcome’. c. Inter-module cooperation network construction. For each gene (g1∼g4 at left) in a given gene module, we identify their synergistic partner genes (the link from gene in module A1 to gene module B1 form a ‘Synergistically Inferred Nexus’, see ). Then the gene modules which are over-represented in the resulting gene list are identified as the ‘cooperative modules’ corresponding to the query gene module. d. Compound perturbation pattern. Genes associated with compound sensitivity (nodes within blocks) might be topologically cross-linked to the functional pathway (red rectangles) induced by compound perturbation. e. Disease specific inter-module cooperation network, nodes represent gene modules and the direct link represents the relationship between the ‘query module’ (A1) and its ‘cooperative module’ (B1). Here B1 cooperates with a large number of modules (with flow-in links), thus we called this special class of modules ‘gatekeeper modules’ (B1, B2) and others (without flow-in links) as ‘checkpoint modules’ (A1–A5). f. The Pattern of Action (POA) of one candidate compound generated by overlapping the disease-specific inter-module network (e) with the module hits by sensitivity-associated genes (d).

Possible Homo sapiens genes, matched automatically to the figure's text: BAD, GPR162, MAPK8IP1
